A KEGG ortholog group

Functional classification
  KEGG Orthology (KO) > Brite Hierarchies > Protein families: metabolism > Polyketide biosynthesis proteins
  Enzymes > 2. Transferases > 2.3  Acyltransferases > 2.3.1  Transferring groups other than aminoacyl groups > 2.3.1.289  aureothin polyketide synthase system
  Polyketide biosynthesis proteins > Polyketide synthase (PKS) > Modular type I PKS > cis-AT PKS > Aureothin PKS

The ortholog described above: aureothin polyketide synthase system AurA
KEGG ortholog K23744
Symbol: aurA
EC: 2.3.1.289

Cross-references
  COG: COG3321 COG1028

References
  He J and Hertweck C. Iteration as programmed event during polyketide assembly; molecular analysis of the aureothin biosynthesis gene cluster. Chem Biol 10:1225-32 (2003) doi:10.1016/j.chembiol.2003.11.009
